One subsystem of iCN900, a genome-scale metabolic model of Clostridioides difficile 630: 11 reactions and 14 genes.

reaction | equation | compartment | EC | gene rule | PMID
ASLP | L-Aspartate + CO2 + Ammonium <=> N-Carbamoyl-L-aspartate + H2O + 2 H+ | cytosol | - | CD630_20270 | -
ATP phosphoribosyltransferase | ATP + 5-Phospho-alpha-D-ribose 1-diphosphate => Diphosphate + 1-(5-Phosphoribosyl)-ATP | cytosol | 2.4.2.17 | hisZ [CD630_15470] and hisG [CD630_15480] | -
Phosphoribosyl-ATP pyrophosphatase | H2O + 1-(5-Phosphoribosyl)-ATP => H+ + Diphosphate + 1-(5-Phosphoribosyl)-AMP | cytosol | 3.6.1.31 | hisI [CD630_15540] or CD630_34970 | -
Phosphoribosyl-AMP cyclohydrolase | H2O + 1-(5-Phosphoribosyl)-AMP => 1-(5-Phosphoribosyl)-5-[(5-phosphoribosylamino)methylideneamino]imidazole-4-carboxamide | cytosol | 3.5.4.19 | hisI [CD630_15540] | -
1-(5-phosphoribosyl)-5-[(5-phosphoribosylamino)methylideneamino)imidazole-4-carboxamide isomerase | 1-(5-Phosphoribosyl)-5-[(5-phosphoribosylamino)methylideneamino]imidazole-4-carboxamide => 5-[(5-phospho-1-deoxyribulos-1-ylamino)methylideneamino]-1-(5-phosphoribosyl)imidazole-4-carboxamide | cytosol | 5.3.1.16 | hisA [CD630_15520] | -
Imidazole-glycerol-3-phosphate synthase | L-Glutamine + 5-[(5-phospho-1-deoxyribulos-1-ylamino)methylideneamino]-1-(5-phosphoribosyl)imidazole-4-carboxamide => 5-Amino-1-(5-Phospho-D-ribosyl)imidazole-4-carboxamide + D-erythro-1-(Imidazol-4-yl)glycerol 3-phosphate + L-Glutamate + H+ | cytosol | 4.1.3.-, 2.4.2.- | hisH [CD630_15510] and hisF [CD630_15530] | -
Imidazoleglycerol-phosphate dehydratase | D-erythro-1-(Imidazol-4-yl)glycerol 3-phosphate => H2O + 3-(Imidazol-4-yl)-2-oxopropyl phosphate | cytosol | 4.2.1.19 | hisB [CD630_15500] | -
Histidinol-phosphate transaminase | L-Glutamate + 3-(Imidazol-4-yl)-2-oxopropyl phosphate => 2-Oxoglutarate + L-Histidinol phosphate | cytosol | 2.6.1.9 | hisC [CD630_15490] or hisC [CD630_22000] or CD630_25020 | -
Histidinol-phosphatase | H2O + L-Histidinol phosphate => L-Histidinol + Phosphate | cytosol | 3.1.3.15 | hisK [CD630_07370] or CD630_10690 | -
Histidinol dehydrogenase step (Histidinal forming) | L-Histidinol + NAD+ <=> H+ + L-histidinal + NADH | cytosol | - | hisD [CD630_15820] | -
Histidinol dehydrogenase (histidine forming) | H2O + L-histidinal + NAD+ => 2 H+ + L-Histidine + NADH | cytosol | - | hisD [CD630_15820] | -

Subsystem: Histidine metabolism